Left side:
- CTP [CTP(4−)]: CHEBI:37563; formula C9H12N3O14P3, charge -4; SMILES Nc1ccn([C@@H]2O[C@H](COP(=O)([O-])OP(=O)([O-])OP(=O)([O-])[O-])[C@@H](O)[C@H]2O)c(=O)n1
- H2O [water]: CHEBI:15377; formula H2O, charge 0; SMILES O
- H(+) [hydron]: CHEBI:15378; formula H, charge 1; SMILES [H+]
Right side:
- UTP [UTP(4−)]: CHEBI:46398; formula C9H11N2O15P3, charge -4; SMILES O=c1ccn([C@@H]2O[C@H](COP(=O)([O-])OP(=O)([O-])OP(=O)([O-])[O-])[C@@H](O)[C@H]2O)c(=O)[nH]1
- NH4(+) [ammonium]: CHEBI:28938; formula H4N, charge 1; SMILES [NH4+]
Reaction SMILES (left to right): NC1=NC(=O)N([C@@H]2O[C@H](COP(=O)([O-])OP(=O)([O-])OP(=O)([O-])[O-])[C@@H](O)[C@H]2O)C=C1.[H]O[H].[H+]>>O=C1C=CN([C@@H]2O[C@H](COP(=O)([O-])OP(=O)([O-])OP(=O)([O-])[O-])[C@@H](O)[C@H]2O)C(=O)N1.[H][N+]([H])([H])[H]
Status: approved, chemically balanced.

Enzymes curated in Swiss-Prot (5 proteins, 5 organisms):
- Homo sapiens (Human): CDADC1, dCTP deaminase (Q9BWV3; physiological direction left-to-right; experimental; PMID:40324085)
- Danio rerio (Zebrafish) (Brachydanio rerio): cdadc1, dCTP deaminase (Q5U3U4; physiological direction left-to-right; by similarity)
- Macaca fascicularis (Crab-eating macaque) (Cynomolgus monkey): CDADC1, dCTP deaminase (Q4R683; physiological direction left-to-right; by similarity)
- Mus musculus (Mouse): Cdadc1, dCTP deaminase (Q8BMD5; physiological direction left-to-right; by similarity)
- Pongo abelii (Sumatran orangutan) (Pongo pygmaeus abelii): CDADC1, dCTP deaminase (Q5RAX4; physiological direction left-to-right; by similarity)

These participants make up RHEA:30335: CTP + H2O + H(+) = UTP + NH4(+)
Cross-references: KEGG R00568
Comment: Reaction catalyzed by CTP aminohydrolase
